Theophylline (cpd04399) in ModelSEED biochemistry

formula C7H8N4O2, charge 0, mass 180.0; SMILES Cn1c(=O)c2[nH]cnc2n(C)c1=O; InChIKey ZFXYFBGIUFBOJW-UHFFFAOYSA-N

Synonyms: 1,3-Dimethylxanthine; 1,3-dimethyl-3,7-dihydro-1H-purine-2,6-dione; 1,3-dimethyl-7H-purine-2,6-dione; 1,3-dimethylxanthine; Elixophyllin; Respbid; Theo-Dur; Theolair

KEGG C07130; MetaCyc CPD-12479; ChEBI 28177

Formed in:
- NADH + O2 + H+ + Caffeine => H2O + NAD + Formaldehyde + Theophylline (rxn07761, EC 1.13.12.-)
- NADPH + O2 + H+ + Caffeine => H2O + NADP + Formaldehyde + Theophylline (rxn07762, EC 1.13.12.-)
- 2 S-Adenosyl-L-methionine + XAN => 2 S-Adenosyl-homocysteine + 2 H+ + Theophylline (rxn12060)
- H+ + Caffeine + Demethylated-methyl-acceptors <=> Theophylline + Methylated-methyl-acceptors (rxn21923)
- O2 + H+ + Caffeine + NADH-P-OR-NOP <=> H2O + Formaldehyde + Theophylline + NAD-P-OR-NOP (rxn59390)
Consumed in:
- NADH + O2 + H+ + Theophylline => H2O + NAD + Formaldehyde + 3-Methylxanthine (rxn07763, EC 1.13.12.-)
- NADPH + O2 + H+ + Theophylline => H2O + NADP + Formaldehyde + 3-Methylxanthine (rxn07764, EC 1.13.12.-)
- NADH + O2 + H+ + Theophylline => H2O + NAD + Formaldehyde + 1-Methylxanthine (rxn07765, EC 1.13.12.-)
- NADPH + O2 + H+ + Theophylline => H2O + NADP + Formaldehyde + 1-Methylxanthine (rxn07766, EC 1.13.12.-)
- H+ + Theophylline + Demethylated-methyl-acceptors <=> 3-Methylxanthine + Methylated-methyl-acceptors (rxn21925)
- O2 + H+ + Theophylline + NADH-P-OR-NOP <=> H2O + Formaldehyde + 1-Methylxanthine + NAD-P-OR-NOP (rxn22958)
- Theophylline => 1,3-dimethylurate (rxn23395)
- O2 + H+ + Theophylline + NADH-P-OR-NOP <=> H2O + Formaldehyde + 3-Methylxanthine + NAD-P-OR-NOP (rxn44199)